A mathematical model


Rules and equations
- d(b1_AR_tot)/dt = BARK_RESENS - BARK_DESENS + PKA_RESENS - PKA_DESENS
- d(b1_AR_d)/dt = BARK_DESENS - BARK_RESENS
- d(b1_AR_p)/dt = PKA_DESENS - PKA_RESENS
- d(Gs_agtp_tot)/dt = G_ACT - HYD
- d(Gs_agdp)/dt = HYD - REASSOC
- d(Gs_bg)/dt = G_ACT - REASSOC
- d(cAMP_tot)/dt = AC_ACT_BASAL + AC_ACT_GSA + AC_ACT_FSK - PDE_ACT
- d(PLB_p)/dt = PLB_PHOSPH - PLB_DEPHOSPH
- d(Inhib1p_tot)/dt = Inhib1_PHOSPH - Inhib1_DEPHOSPH
- d(LCCa_p)/dt = LCCa_PHOSPH - LCCa_DEPHOSPH
- d(LCCb_p)/dt = LCCb_PHOSPH - LCCb_DEPHOSPH
- d(m)/dt = 1 * (am * (1 - m) - bm * m)
- d(h)/dt = 1 * (ah * (1 - h) - bh * h)
- d(j)/dt = 1 * (aj * (1 - j) - bj * j)
- d(v)/dt = a_lcc * (1 - v) - b_lcc * v
- d(w)/dt = 2 * a_lcc * (1 - w) - b_lcc / 2 * w
- d(x)/dt = f_lcc * (1 - x) - g * x
- d(y)/dt = (y_lcc_inf - y) / tau_y_lcc
- d(z)/dt = v_omega * (1 - z) - v_gamma * z
- d(r_to)/dt = (r_toss - r_to) / tau_r_to
- d(s_to)/dt = (s_toss - s_to) / tau_s_to
- d(ss_to)/dt = (s_toss - ss_to) / tau_ss_to
- d(r_ss)/dt = (r_ss_inf - r_ss) / tau_r_ss
- d(s_ss)/dt = (s_ss_inf - s_ss) / tau_s_ss
- d(Ca_nsr)/dt = I_up - I_leak - I_tr * V_jsr / V_nsr
- d(Ca_jsr)/dt = B_jsr * (I_tr - I_rel)
- d(Na_i)/dt = (-1) * I_Na_tot * A_Cap / (V_myo * z_Na * Frdy)
- d(K_i)/dt = (-1) * I_K_tot * A_Cap / (V_myo * z_K * Frdy)
- d(Ca_i)/dt = (-B_myo) * (1 * I_Ca_tot_Total_Membrane_Currents * A_Cap / (V_myo * z_Ca * Frdy) + (I_up - I_leak) * V_nsr / V_myo - I_rel * V_jsr / V_myo)
- d(V_m)/dt = (-1) * (I_Ca_tot_Total_Membrane_Currents + I_K_tot + I_Na_tot - I_app)
- d(trel)/dt = {1 - 1 * trel if (-1) * (I_Ca_tot_Total_Membrane_Currents + I_K_tot + I_Na_tot - I_app) > 30; otherwise 1}
- LR = L * R_b1_AR_module / Kl
- LRG = LR * Gs / Kr
- RG = R_b1_AR_module * Gs / Kc
- BARK_DESENS = k_bar_kp * (LR + LRG)
- BARK_RESENS = k_bar_km * b1_AR_d
- PKA_DESENS = k_p_kap * PKAC_I * b1_AR_tot
- PKA_RESENS = k_p_kam * b1_AR_p
- G_ACT = k_g_act * (RG + LRG)
- HYD = k_hyd * Gs_agtp_tot
- REASSOC = k_reassoc * Gs_agdp * Gs_bg
- L = L_totmax - LR - LRG
- R_b1_AR_module = b1_AR_tot - LR - LRG - RG
- Gs = Gs_tot - LRG - RG
- Gsa_GTP_AC = Gsa_GTP * AC / K_gsa
- Fsk_AC = Fsk * AC / K_fsk
- AC_ACT_BASAL = k_ac_basal * AC * ATP / (Km_basal + ATP)
- AC_ACT_GSA = k_ac_gsa * Gsa_GTP_AC * ATP / (Km_gsa + ATP)
- AC_ACT_FSK = k_ac_fsk * Fsk_AC * ATP / (Km_fsk + ATP)
- PDE_ACT = k_pde * PDE * cAMP / (Km_pde + cAMP)
- PDE_IBMX = PDE * IBMX / Ki_ibmx
- Gsa_GTP = Gs_agtp_tot - Gsa_GTP_AC
- Fsk = Fsk_tot - Fsk_AC
- AC = AC_tot - Gsa_GTP_AC
- PDE = PDE_tot - PDE_IBMX
- IBMX = IBMX_tot - PDE_IBMX
- PKI = PKI_tot * Ki_pki / (Ki_pki + PKAC_I + PKAC_II)
- A2RC_I = PKAC_I / K_d * PKAC_I * (1 + PKI / Ki_pki)
- A2R_I = PKAC_I * (1 + PKI / Ki_pki)
- A2RC_II = PKAC_II / K_d * PKAC_II * (1 + PKI / Ki_pki)
- A2R_II = PKAC_II * (1 + PKI / Ki_pki)
- ARC_I = K_a / cAMP * A2RC_I
- ARC_II = K_a / cAMP * A2RC_II
- PKA_temp = K_a * K_b / K_d + K_a * cAMP / K_d + cAMP^2 / K_d
- cAMP = cAMP_tot - (ARC_I + 2 * A2RC_I + 2 * A2R_I) - (ARC_II + 2 * A2RC_II + 2 * A2R_II)
- PLB = PLB_tot - PLB_p
- PLB_PHOSPH = k_pka_plb * PKAC_I * PLB / (Km_pka_plb + PLB)
- PLB_DEPHOSPH = k_pp1_plb * PP1 * PLB_p / (Km_pp1_plb + PLB_p)
- Inhib1 = Inhib1_tot - Inhib1p_tot
- Inhib1p_PP1 = Inhib1p * PP1 / Ki_inhib1
- Inhib1_PHOSPH = k_pka_i1 * PKAC_I * Inhib1 / (Km_pka_i1 + Inhib1)
- Inhib1_DEPHOSPH = Vmax_pp2a_i1 * Inhib1p_tot / (Km_pp2a_i1 + Inhib1p_tot)
- Inhib1p = Inhib1p_tot - Inhib1p_PP1
- PP1 = PP1_tot - Inhib1p_PP1
- frac_PLB_p = PLB_p / PLB_tot
- frac_PLB = PLB / PLB_tot
- frac_PLB_o = 0.9613
- LCCa = LCC_tot - LCCa_p
- LCCa_PHOSPH = epsilon * k_pka_lcc * PKAC_II * LCCa / (Km_pka_lcc + epsilon * LCCa)
- LCCa_DEPHOSPH = epsilon * k_pp2a_lcc * PP2A_lcc_tot * LCCa_p / (Km_pp2a_lcc + epsilon * LCCa_p)
- LCCb = LCC_tot - LCCb_p
- LCCb_PHOSPH = epsilon * k_pka_lcc * PKAC_II * LCCb / (Km_pka_lcc + epsilon * LCCb)
- LCCb_DEPHOSPH = epsilon * k_pp1_lcc * PP1_lcc_tot * LCCb_p / (Km_pp1_lcc + epsilon * LCCb_p)
- frac_LCCa_p = LCCa_p / LCC_tot
- frac_LCCa_po = 0.2041
- frac_LCCb_p = LCCb_p / LCC_tot
- frac_LCCb_po = 0.2336
- FoRT = Frdy / R_Nernst_Potentials / Temp
- E_Na = 1 / (FoRT * z_Na) * ln(Na_ext / Na_i)
- E_K = 1 / (FoRT * z_K) * ln(K_ext / K_i)
- E_Ca = 1 / (FoRT * z_Ca) * ln(Ca_ext / Ca_i)
- E_Cl = -40
- am = 0.32 * (V_m + 47.13) / (1 - exp((-0.1) * (V_m + 47.13)))
- bm = 0.08 * exp((-V_m) / 11)
- ah = {0 if V_m >= -40; otherwise 0.135 * exp((80 + V_m) / (-6.8))}
- aj = {0 if V_m >= -40; otherwise ((-1.2714) * exp(0.2444 * V_m) - 3.474 * exp((-0.04391) * V_m)) * (V_m + 37.78) / (1 + exp(0.311 * (V_m + 79.23)))}
- bh = {1 / (0.13 * (1 + exp((-(V_m + 10.66)) / 11.1))) if V_m >= -40; otherwise 3.56 * exp(0.079 * V_m) + 3.1 * exp(0.35 * V_m)}
- bj = {0.3 * exp((-2.575) * V_m) / (1 + exp((-0.1) * (V_m + 32))) if V_m >= -40; otherwise 0.1212 * exp((-0.01052) * V_m) / (1 + exp((-0.1378) * (V_m + 40.14)))}
- I_Na = G_Na * m^3 * h * j * (V_m - E_Na)
- a_lcc = 400 * exp((V_m + 2) / 10)
- b_lcc = 50 * exp((-1) * (V_m + 2) / 13)
- f_lcc = f * (0.375 * frac_LCCa_p / frac_LCCa_po + 0.625)
- y_lcc_inf = 1 / (1 + exp((V_m + 55) / 7.5)) + 0.1 / (1 + exp((-V_m + 21) / 6))
- tau_y_lcc = 0.02 + 0.3 / (1 + exp((V_m + 30) / 9.5))
- gamma = gamma_o * Ca_i
- v_gamma = gamma * ((1 - v)^4 + 2 * v * (1 - v)^3 + 4 * v^2 * (1 - v)^2 + 8 * v^3 * (1 - v) + 16 * v^4 * (1 - f_lcc / g))
- v_omega = omega * ((1 - w)^4 + 0.5 * w * (1 - w)^3 + 0.25 * w^2 * (1 - w)^2 + 0.125 * w^3 * (1 - w) + 0.0625 * w^4)
- i_bar_Ca = p_Ca * 4 * V_m * Frdy * FoRT * (1 * exp(2 * V_m * FoRT) - 0.341 * Ca_ext) / (exp(2 * V_m * FoRT) - 1)
- i_bar_K = p_K * V_m * Frdy * FoRT * (K_i * exp(V_m * FoRT) - K_ext) / (exp(V_m * FoRT) - 1)
- f_avail = 0.5 * (0.4 * frac_LCCb_p / frac_LCCb_po + 0.6)
- I_Ca = i_bar_Ca * N_lcc * f_avail * v^4 * x * y * z
- I_CaK = i_bar_K / (1 + I_Ca / I_Ca05) * N_lcc * f_avail * v^4 * x * y * z
- I_Ca_tot_L_Type_Calcium_Current = I_Ca + I_CaK
- r_toss = 1 / (1 + exp((V_m + 10.6) / (-11.42)))
- s_toss = 1 / (1 + exp((V_m + 43.5) / 6.8841))
- tau_r_to = 1 / (45.16 * exp(0.03577 * (V_m + 50)) + 98.9 * exp((-0.1) * (V_m + 38)))
- tau_s_to = 0.35 * exp((-1) * ((V_m + 70) / 15)^2) + 0.035
- tau_ss_to = 3.7 * exp((-1) * ((V_m + 70) / 30)^2) + 0.035
- I_to = G_to * r_to * (0.886 * s_to + 0.114 * ss_to) * (V_m - E_K)
- r_ss_inf = 1 / (1 + exp((V_m + 11.5) / (-11.82)))
- tau_r_ss = 10 / (45.16 * exp(0.03577 * (V_m + 50)) + 98.9 * exp((-0.1) * (V_m + 38)))
- s_ss_inf = 1 / (1 + exp((V_m + 87.5) / 10.3))
- tau_s_ss = 2.1
- I_ss = G_ss * r_ss * s_ss * (V_m - E_K)
- a_Ki = 1.02 / (1 + exp(0.2385 * (V_m - E_K - 59.215)))
- b_Ki = (0.49124 * exp(0.08032 * (V_m + 5.476 - E_K)) + exp(0.06175 * (V_m - E_K - 594.31))) / (1 + exp((-0.5143) * (V_m - E_K + 4.753)))
- Ki_ss = a_Ki / (a_Ki + b_Ki)
- I_Ki = G_Ki_bar * sqrt(K_ext / 5.4) * Ki_ss * (V_m - E_K)
- Kp = 1 / (1 + exp((7.488 - V_m) / 5.98))
- I_Kp = G_Kp * Kp * (V_m - E_K)
- s4 = exp(eta * V_m * FoRT) * Na_i^3 * Ca_ext
- s5 = exp((eta - 1) * V_m * FoRT) * Na_ext^3 * Ca_i
- I_NCX = k_NaCa / ((Km_Na^3 + Na_ext^3) * (Km_Ca + Ca_ext) * (1 + k_sat * exp((eta - 1) * V_m * FoRT))) * (s4 - s5)
- sigma = (exp(Na_ext / 67.3) - 1) / 7
- f_NaK = 1 / (1 + 0.1245 * exp((-0.1) * V_m * FoRT) + 0.0365 * sigma * exp((-V_m) * FoRT))
- I_NaK = I_bar_NaK * f_NaK / (1 + (Km_Nai / Na_i)^1.5) * K_ext / (K_ext + Km_Ko)
- I_PCa = I_bar_PCa * Ca_i / (Km_PCa + Ca_i)
- I_CaB = G_CaB * (V_m - E_Ca)
- I_NaB = G_NaB * (V_m - E_Na)
- I_Na_tot = I_Na + I_NaB + 3 * I_NCX + 3 * I_NaK
- I_K_tot = I_to + I_ss + I_Ki + I_Kp - 2 * I_NaK + I_CaK
- I_Ca_tot_Total_Membrane_Currents = I_Ca + I_CaB + I_PCa - 2 * I_NCX
- t_rel = trel + 2
- ryr_on = 1 - exp((-t_rel) / tau_on)
- ryr_off = exp((-t_rel) / tau_off)
- g_rel = G_max_rel / (1 + exp((I_Ca_tot_Total_Membrane_Currents + 5) / 0.9))
- I_rel = g_rel * ryr_on * ryr_off * (Ca_jsr - Ca_i)
- Km_up = Km_up0 * (1 + 2 * frac_PLB) / (1 + 2 * frac_PLB_o)
- I_up = I_up_bar * Ca_i^2 / (Km_up^2 + Ca_i^2)
- I_leak = I_up_bar * Ca_nsr / NSR_bar
- I_tr = (Ca_nsr - Ca_jsr) / tau_tr
- B_jsr = 1 / (1 + CSQN_bar * Km_CSQN / (Km_CSQN + Ca_jsr)^2)
- SR_content = 1 * ((Ca_jsr + Ca_jsr / B_jsr) * V_jsr / V_myo + Ca_nsr * V_nsr / V_myo)
- b_trpn = TRPN_bar * Km_TRPN / (Km_TRPN + Ca_i)^2
- b_cmdn = CMDN_bar * Km_CMDN / (Km_CMDN + Ca_i)^2
- b_indo = INDO_bar * Km_INDO / (Km_INDO + Ca_i)^2
- B_myo = 1 / (1 + b_cmdn + b_trpn + b_trpn + b_indo)
- V_clamp = {V_test if time > 59.1 and time < 59.5; otherwise V_hold}
- I_app = 0

Parameters
L_totmax = 1; sum_b1_AR = 0.0132; Gs_tot = 3.83; Kl = 0.285; Kr = 0.062; Kc = 33; k_bar_kp = 0.0011; k_bar_km = 0.0022; k_p_kap = 0.0036; k_p_kam = 0.0022; k_g_act = 16; k_hyd = 0.8
k_reassoc = 1210; AC_tot = 0.0497; ATP = 5000; PDE_tot = 0.0389; IBMX_tot = 0; Fsk_tot = 0; k_ac_basal = 0.2; k_ac_gsa = 8.5; k_ac_fsk = 7.3; k_pde = 5; Km_basal = 1030; Km_gsa = 315
Km_fsk = 860; Km_pde = 1.3; K_gsa = 0.4; K_fsk = 44; Ki_ibmx = 30; PKAI_tot = 0.59; PKAII_tot = 0.025; PKI_tot = 0.18; K_a = 9.14; K_b = 1.64; K_d = 4.375; Ki_pki = 0.0002
PLB_tot = 106; PP1_tot = 0.89; Inhib1_tot = 0.3; k_pka_plb = 54; Km_pka_plb = 21; k_pp1_plb = 8.5; Km_pp1_plb = 7; k_pka_i1 = 60; Km_pka_i1 = 1; Vmax_pp2a_i1 = 14; Km_pp2a_i1 = 1; Ki_inhib1 = 0.001
epsilon = 10; LCC_tot = 0.025; PP1_lcc_tot = 0.025; PP2A_lcc_tot = 0.025; k_pka_lcc = 54; Km_pka_lcc = 21; k_pp1_lcc = 8.52; Km_pp1_lcc = 3; k_pp2a_lcc = 10.1; Km_pp2a_lcc = 3; V_myo = 2.08e-05; V_nsr = 9.88e-07
V_jsr = 9.3e-08; A_Cap = 0.0001534; Temp = 310; Na_ext = 140; K_ext = 5.4; Ca_ext = 1.8; G_Na = 8; G_to = 0.35; G_ss = 0.07; G_Ki_bar = 0.24; G_Kp = 0.008; f = 300
g = 2000; gamma_o = 5187.5; omega = 10; p_Ca = 1.7469e-08; p_K = 3.234e-11; N_lcc = 300000; I_Ca05 = -0.458; k_NaCa = 1483; Km_Na = 87.5; Km_Ca = 1.38; k_sat = 0.1; eta = 0.35
I_bar_NaK = 1.1; Km_Nai = 10; Km_Ko = 1.5; I_bar_PCa = 1.15; Km_PCa = 0.0005; G_CaB = 0.0028; G_NaB = 0.00118; Pns = 0; Km_NS = 0.0012; I_up_bar = 4.7; Km_up0 = 0.0003; NSR_bar = 15
tau_on = 0.002; tau_off = 0.002; G_max_rel = 60000; d_Cai_th = 0.00018; Km_rel = 0.0008; CSQN_th = 8.75; CSQN_bar = 15; Km_CSQN = 0.8; tau_tr = 0.00057; TRPN_bar = 0.07; CMDN_bar = 0.05; INDO_bar = 0.07
Km_TRPN = 0.0005128; Km_CMDN = 0.00238; Km_INDO = 0.000844; b1_AR_tot = 0.01205; b1_AR_d = 0; b1_AR_p = 0.001154; Gs_agtp_tot = 0.02505; Gs_agdp = 0.0006446; Gs_bg = 0.02569; cAMP_tot = 0.8453; PKAC_I; PKAC_II
PLB_p = 4.105; Inhib1p_tot = 0.0526; LCCa_p = 0.005103; LCCb_p = 0.005841; R_Nernst_Potentials (R) = 8314; Frdy = 96485; z_Na = 1; z_K = 1; z_Ca = 2; m = 0.0014; h = 0.99; j = 0.99
v = 0; w = 0; x = 0.13; y = 0.96; z = 0.92; r_to = 0.0014; s_to = 1; ss_to = 0.613; r_ss = 0.198; s_ss = 0.43; Ca_nsr = 1.92; Ca_jsr = 1.92
Na_i = 16; K_i = 145; Ca_i = 0.000158; V_m = -85.66; trel = 0.9; V_hold = -40; V_test = -10; R_clamp = 0.02

This is Saucerman2003_CardiacMyocyte_BetaAdrenergic (BioModels MODEL1006230118).

Publication: PMID 12972422

This a model from the article:
Modeling beta-adrenergic control of cardiac myocyte contractility in silico.
Saucerman JJ, Brunton LL, Michailova AP, McCulloch AD. J Biol Chem 2003 Nov 28;278(48):47997-8003 12972422 ,
Abstract:
The beta-adrenergic signaling pathway regulates cardiac myocyte contractility through a combination of feedforward and feedback mechanisms. We used systems analysis to investigate how the components and topology of this signaling network permit neurohormonal control of excitation-contraction coupling in the rat ventricular myocyte. A kinetic model integrating beta-adrenergic signaling with excitation-contraction coupling was formulated, and each subsystem was validated with independent biochemical and physiological measurements. Model analysis was used to investigate quantitatively the effects of specific molecular perturbations. 3-Fold overexpression of adenylyl cyclase in the model allowed an 85% higher rate of cyclic AMP synthesis than an equivalent overexpression of beta 1-adrenergic receptor, and manipulating the affinity of Gs alpha for adenylyl cyclase was a more potent regulator of cyclic AMP production. The model predicted that less than 40% of adenylyl cyclase molecules may be stimulated under maximal receptor activation, and an experimental protocol is suggested for validating this prediction. The model also predicted that the endogenous heat-stable protein kinase inhibitor may enhance basal cyclic AMP buffering by 68% and increasing the apparent Hill coefficient of protein kinase A activation from 1.0 to 2.0. Finally, phosphorylation of the L-type calcium channel and phospholamban were found sufficient to predict the dominant changes in myocyte contractility, including a 2.6x increase in systolic calcium (inotropy) and a 28% decrease in calcium half-relaxation time (lusitropy). By performing systems analysis, the consequences of molecular perturbations in the beta-adrenergic signaling network may be understood within the context of integrative cellular physiology.
This model was taken from the CellML repository and automatically converted to SBML.
The original model was: Saucerman JJ, Brunton LL, Michailova AP, McCulloch AD. (2003) - version=1.0
The original CellML model was created by:
Geoffrey Nunns
The University of Auckland